alginate degradation locus of Gramella forsetii (PUL0235)

Experimentally studied polysaccharide utilization locus (dbCAN-PUL).
Substrate: alginate
Direction: degradation
Organism: Gramella forsetii
Genome: CU207366.1, 1204786-1228271
Loci: GFO_1145-GFO_1164
Evidence: proteome fractionation, mass spectrometry, target decoy database analysis
PMID: 24522261
CAZyme families: PL17_2|PL17,PL6|PL6_1,PL7,PL7_5
Paper: Functional characterization of polysaccharide utilization loci in the marine Bacteroidetes 'Gramella forsetii' KT0803. 24522261, ISME J. 2014 Jul;8(7):1492-502. doi: 10.1038/ismej.2014.4. Epub 2014 Feb 13.

Members of the phylum Bacteroidetes are abundant in many marine ecosystems and are known to have a pivotal role in the mineralization of complex organic substrates such as polysaccharides and proteins. We studied the decomposition of the algal glycans laminarin and alginate by 'Gramella forsetii' KT0803, a bacteroidetal isolate from North Sea surface waters. A combined application of isotope labeling, subcellular protein fractionation and quantitative proteomics revealed two large polysaccharide utilization loci (PULs) that were specifically induced, one by alginate and the other by laminarin. These regulons comprised genes of surface-exposed proteins such as oligomer transporters, substrate-binding proteins, carbohydrate-active enzymes and hypothetical proteins. Besides, several glycan-specific TonB-dependent receptors and SusD-like substrate-binding proteins were expressed also in the absence of polysaccharide substrates, suggesting an anticipatory sensing function. Genes for the utilization of the beta-1,3-glucan laminarin were found to be co-regulated with genes for glucose and alpha-1,4-glucan utilization, which was not the case for the non-glucan alginate. Strong syntenies of the PULs of 'G. forsetii' with similar loci in other Bacteroidetes indicate that the specific response mechanisms of 'G. forsetii' to changes in polysaccharide availability likely apply to other Bacteroidetes. Our results can thus contribute to an improved understanding of the ecological niches of marine Bacteroidetes and their roles in the polysaccharide decomposition part of carbon cycling in marine ecosystems.

Genes in order:

GFO_1145, 1-1068 (-): CAZyme, PL7_5
GFO_1146, 1136-2101 (-): protein containing xylose isomerase-like TIM barrel domain
GFO_1147, 2263-4563 (+): CAZyme, PL6 + PL6_1
GFO_1148, 4570-5646 (+): CAZyme, PL7_5
GFO_1149, 5804-6013 (+): hypothetical protein
GFO_1150, 6096-6449 (+): secreted protein containing chondroitin AC/alginate lyase domain
GFO_1151, 6552-8339 (+): CAZyme, PL17_2 + PL17
GFO_1152, 8345-8689 (+): signal transduction protein, AraC_binding
GFO_1153, 9056-12109 (+): transporter, TC 1.B.14.6.1
GFO_1154, 12137-13561 (+): SusD/RagB family protein
GFO_1155, 13586-14539 (+): protein containing PKD domain
GFO_1156, 14539-15465 (+): CAZyme, PL7
GFO_1157, 15443-16384 (+): CAZyme, PL7
GFO_1158, 16573-17283 (+): transcription factor, GntR,DBD-SUPERFAMILY + 0039384
GFO_1159, 17485-18762 (+): transporter, TC 2.A.1.14.25
GFO_1160, 18798-19562 (+): short-chain dehydrogenase/reductase family protein
GFO_1161 (kdgK), 19655-20674 (+): signal transduction protein, PfkB
GFO_1162 (kdgA), 20682-21353 (+): KHG/KDPG aldolase
GFO_1163 (fbp), 21412-22410 (+): fructose-1,6-bisphosphatase
GFO_1164, 22461-23486 (+): transcription factor, LacI,DBD-SUPERFAMILY + 0036955